Dimethylallyl diphosphate biosynthesis in Syntrophotalea carbinolica (strain DSM 2380 / NBRC 103641 / GraBd1) (Pelobacter carbinolicus)

Class: Isoprenoid biosynthesis

Sub-pathway: dimethylallyl diphosphate from (2E)-4-hydroxy-3-methylbutenyl diphosphate
Step 1 of 1: 4-hydroxy-3-methylbut-2-enyl diphosphate reductase, gene ispH (Pcar_1883), UniProt Q3A3D3, EC 1.17.7.4
  isopentenyl diphosphate + 2 oxidized [2Fe-2S]-[ferredoxin] + H2O = (2E)-4-hydroxy-3-methylbut-2-enyl diphosphate + 2 reduced [2Fe-2S]-[ferredoxin] + 2 H(+) [RHEA:24488]
  dimethylallyl diphosphate + 2 oxidized [2Fe-2S]-[ferredoxin] + H2O = (2E)-4-hydroxy-3-methylbut-2-enyl diphosphate + 2 reduced [2Fe-2S]-[ferredoxin] + 2 H(+) [RHEA:24825]
  Cofactors: [4Fe-4S] cluster
  Evidence for the pathway: by sequence model
